Biotin metabolism in an organism that the file does not name
Subsystem of OptFlux repository model iCyp752, a genome-scale metabolic model of an organism that the file does not name. It holds 3 reactions and 3 genes.
The model file names no subsystems; reactions are grouped by the subsystem or pathway that their identifiers have in BiGG, VMH, KEGG or MetaCyc, so a group may be only a fragment of its pathway.

1. Biotin:CoA ligase (AMP-forming), EC 6.3.4.15
   H+ + ATP + BIOT → PPi + Biotinyl-5-AMP  (cytosol)
   Genes: PCC8801_2770

2. 7,8-Diaminononanoate:carbon-dioxide cyclo-ligase, EC 6.3.3.3
   ATP + CO2 + 7-8-Diaminononanoate → 3 H+ + ADP + Phosphate + Dethiobiotin  (cytosol)
   Genes: PCC8801_2678

3. 6-Carboxyhexanoyl-CoA:L-alanine C-carboxyhexanoyltransferase, EC 2.3.1.47
   L-Alanine + H+ + Pimeloyl-CoA ⇌ CO2 + CoA + 8-Amino-7-oxononanoate  (cytosol)
   Genes: PCC8801_0067

Genes: PCC8801_2770, PCC8801_2678, PCC8801_0067